EIF5A2: innate immunity interactions
Curated in InnateDB. Organism: Homo sapiens.

- Complex of 12 interactors (physical association). anti tag coimmunoprecipitation, epithelial cell, embryonic kidney cell line, PMID 21903422